Acrylamide
Danio rerio, Comparative Toxicogenomics Database, MeSH D020106

Acrylamide results in increased expression of protein modified form:
- actb1, add2, adra2da, ahcyl1, akap12b, akap1b, aldh9a1a.1, aldoca, aldocb, amph, arhgdia, arpc2, arpp19a, asrgl1, atp1a1b, atp2b4, atp6v1g1, bsnb, cacna1da, camk2a, camk2d2, camk2g1, camk2g2, cbx3a, cfl1, ckbb, ckmt1, cnot1, cops7a, cotl1, cox17, CPLX2, cplx2a, cpne1, dbn1, dhx58, diras1a, dlg1b, dpysl2b, dpysl5a, eef1a1l1, eef1g, eml2, enoph1, epb41l3a, epd, etfb, fbxl13, fscn1b, fth1a, gad1b, gja1b, glo1, glod4, glula, gna11a, got1, got2b, gphnb, gpm6ba, gpm6bb, grb2b, gstm.1, gstm.2, gstp1.2, hbba2, hcfc1b, hnrnpua, hpxa, hspa4l, hyi, jpt1b, limk2, lmnb2, lrch3, lypla2, map1aa, map1ab, map2, maptb, mink1, mmut, mpi, mri1, msrb2, mt2, myg1, ncoa3, ndrg3a, ndrg4, necab2, nefma, nefmb, nmt2, nrgna, nt5dc1, ogdha, ola1, palm1b, pcca, pcloa, pea15, pebp1, pgam1a, pgk1, phyhiplb, pnpo, ppa1b, ppa2, ppfia3, ppm1g, ppp3ca, prdx2, prdx6, prkar2aa, prkcea, prmt1, psmd11b, psmd12, ptgdsb.2, ptprna, rabif, rdh10a, robo1, rph3ab, rpl10, rpp25l, rps19, rtn1a, rtn1b, scn12aa, scrn3, selenoj, septin10, septin6, serpina1, sgsm1b, sgtb, skp1, slc17a6a, slc6a11b, slc8a2b, slmapb, sod2, spata6, srsf3a, st13, strn, stxbp6l, syn1 (PMID 29784925)
- syn2b, syne1a, syt7a, taf4, tbccd1, thbs4a, tmprss3a, tuba1b, tuba2, tubb2, tubb2b, txna, txn2, txndc17, uchl1, uqcrc1, vapa, vdac3, vsnl1a, vsnl1b, zbtb11, znf236 (PMID 29784925)

Acrylamide results in decreased expression of protein:
- acta2, aldh3a2b, ank1b, arpc1b, atp1a3a, atp2b3a, atrx, cacng3b, cap2, castor1, chchd10, cryzl1, ctdspl2a, ctnnd1, cyfip2, cyp4t8, epha4b, flot2a, gpib, gpm6bb, gucy1b1, hip1, ipo7, itgb1b, krt5, lbr, map1sb, myh10, myo5aa, nedd4l, oxr1a, pik3r3b, ppp1r21, ppp1r9ba, preb, ptpmt1, ptprz1b, puf60b, rho, rnasekb, scamp2, sdr16c5b, slc4a10b, snap47, srp68, strn4, syn2b, tex264a, tp53bp1, ttc7b, tuba7l, vps36, vtg6, wbp4, xrn2 (PMID 29784925)

Acrylamide results in increased expression of protein:
- abi1a, acaa1, adgrl3.1, adi1, ahsgb, apip, aplp2, apoeb, arcn1a, arsa, asah1b, bckdk, commd5, cox17, cpvl, ctsba, dnajc19, dpy30, gal, git2a, gng12a, gng13b, gpr107, grna, hbaa2, hsbp1b, hyi, isoc2, lamtor5, lrsam1, lsm4, luc7l3, msrb2, mtfr1l, nedd8l, nme2b.2, npc2.1, ociad1, pctp, pdia5, plecb, plppr3a, ptges3b, rhbg, scg2a, sncgb, snu13a, srprb, syt6a, tprkb, trim3b, ube2d1a, vdac3, zpr1 (PMID 29784925)

Acrylamide results in increased expression of mRNA:
- gfap, mbpa, nsfa, syt1a (PMID 29784925)
- gstp1.2, prdx1 (PMID 17961207)
- il1b, tnfa (PMID 39880357)
- ddit3 (PMID 27634458)
- txna (PMID 31310794)

Acrylamide results in decreased expression of mRNA:
- fosab, gap43, stxbp1b, syn2a, tuba1b (PMID 29784925)
- bdnf (PMID 39880357)

Acrylamide results in decreased activity of protein:
- cat (PMID 39880357)

Effects on cell and tissue processes:
- Acrylamide results in increased apoptotic chromosome condensation, in Brain (PMID 39880357)
- Acrylamide results in decreased catalase activity, in Brain (PMID 39880357)
- [Acrylamide results in decreased catalase activity] which results in decreased activity of CAT protein, in Brain (PMID 39880357)
- Acrylamide affects cognition (PMID 39880357)
- Acrylamide results in increased lactate dehydrogenase activity, in Brain (PMID 39880357)
- Acrylamide results in increased leukocyte migration involved in inflammatory response, in Brain (PMID 39880357)
- Acrylamide affects locomotory exploration behavior (PMID 39880357)
- Acrylamide results in increased necrotic cell death, in Brain (PMID 39880357)
- Acrylamide results in increased neurotransmitter metabolic process, in Brain (PMID 29784925)
- [Acrylamide results in increased neurotransmitter metabolic process] which results in decreased abundance of Acetylcholine, in Brain (PMID 29784925)
- [Acrylamide results in increased neurotransmitter metabolic process] which results in decreased abundance of Dopamine, in Brain (PMID 29784925)
- [Acrylamide results in increased neurotransmitter metabolic process] which results in decreased abundance of Excitatory Amino Acid Agonists, in Brain (PMID 29784925)
- [Acrylamide results in increased neurotransmitter metabolic process] which results in decreased abundance of Norepinephrine, in Brain (PMID 29784925)
- [Acrylamide results in increased neurotransmitter metabolic process] which results in decreased abundance of Serotonin, in Brain (PMID 29784925)
- [Acrylamide results in increased neurotransmitter metabolic process] which results in increased abundance of Amino Acids, in Brain (PMID 29784925)
- [Acrylamide results in increased neurotransmitter metabolic process] which results in increased abundance of Hydroxyindoleacetic Acid, in Brain (PMID 29784925)
- [Acrylamide results in increased neurotransmitter metabolic process] which results in increased abundance of Phosphorylcholine, in Brain (PMID 29784925)
- Acrylamide results in increased pigmentation, in Skin (PMID 29784925)
- Acrylamide results in increased positive regulation of cortisol secretion, in Tissues (PMID 29784925)
- Acrylamide results in increased positive regulation of endoplasmic reticulum stress-induced intrinsic apoptotic signaling pathway, in Prosencephalon (PMID 27634458)
- Acrylamide results in increased positive regulation of endoplasmic reticulum stress-induced intrinsic apoptotic signaling pathway, in Mesencephalon (PMID 27634458)
- Acrylamide results in increased positive regulation of endoplasmic reticulum stress-induced intrinsic apoptotic signaling pathway, in Rhombencephalon (PMID 27634458)
- Acrylamide results in increased social behavior (PMID 29784925)
- Acrylamide results in decreased superoxide dismutase activity, in Brain (PMID 39880357)
- Acrylamide results in decreased swimming behavior (PMID 29784925)
